Caption: Role of the PD-1/PD-L1 pathway in regulating T-cell immunity during AMI. This figure is created with BioRender.com
Paper: The role of the PD-1/PD-L1 immune checkpoint pathway in myocardial infarction: a review from pathophysiological mechanisms to therapeutic strategies. Zilong Luo, et al. Front Cardiovasc Med. 2025 Nov 26;12(NA). PMC12689526, F1
Pathway figure: The PD-1/PD-L1 pathway in regulating T-cell immunity during AMI
